Reaction: 3-O-alpha-D-glucopyranosyl-L-rhamnopyranose:phosphate beta-D-glucosyltransferase
KEGG reaction R10098

[Equation]
3-O-alpha-D-Glucopyranosyl-L-rhamnopyranose + Orthophosphate <=> L-Rhamnose + beta-D-Glucose 1-phosphate

[Compounds]
  Orthophosphate (C00009, H3PO4)
  L-Rhamnose (C00507, C6H12O5)
  beta-D-Glucose 1-phosphate (C00663, C6H13O9P)
  3-O-alpha-D-Glucopyranosyl-L-rhamnopyranose (C20354, C12H22O10)

[Substrate-product pairs]
  L-Rhamnose / 3-O-alpha-D-Glucopyranosyl-L-rhamnopyranose (RC00049)

[Enzymes]
  3-O-alpha-D-glucosyl-L-rhamnose phosphorylase (EC 2.4.1.282)

[Cross-references]
  RHEA: 34210
